AGO2-FXR1-TNF(alpha)ARE-RNP complex

Organism: Homo sapiens

Subunits:
Protein argonaute-2 (AGO2, UniProt Q9UKV8), EC 3.1.26.n2. Required for RNA-mediated gene silencing (RNAi) by the RNA-induced silencing complex (RISC). The 'minimal RISC' appears to include AGO2 bound to a short guide RNA such as a microRNA (miRNA) or short interfering RNA (siRNA). These guide RNAs direct RISC to complementary mRNAs that are targets for RISC-mediated gene silencing. The precise mechanism of gene silencing depends on the degree of complementarity between the miRNA or siRNA and its target. Binding of RISC to a perfectly complementary mRNA generally results in silencing due to endonucleolytic cleavage of the mRNA specifically by AGO2. Binding of RISC to a partially complementary mRNA results in silencing through inhibition of translation, and this is independent of endonuclease activity. May inhibit translation initiation by binding to the 7-methylguanosine cap, thereby preventing the recruitment of the translation initiation factor eIF4-E. May also inhibit translation initiation via interaction with EIF6, which itself binds to the 60S ribosomal subunit and prevents its association with the 40S ribosomal subunit. The inhibition of translational initiation leads to the accumulation of the affected mRNA in cytoplasmic processing bodies (P-bodies), where mRNA degradation may subsequently occur. In some cases RISC-mediated translational repression is also observed for miRNAs that perfectly match the 3' untranslated region (3'-UTR). Can also up-regulate the translation of specific mRNAs under certain growth conditions. Binds to the AU element of the 3'-UTR of the TNF (TNF-alpha) mRNA and up-regulates translation under conditions of serum starvation. Also required for transcriptional gene silencing (TGS), in which short RNAs known as antigene RNAs or agRNAs direct the transcriptional repression of complementary promoter regions.
Fragile X mental retardation syndrome-related protein 1 (FXR1, UniProt P51114). RNA-binding protein required for embryonic and postnatal development of muscle tissue. May regulate intracellular transport and local translation of certain mRNAs (By similarity).